# N1-(5-Phospho-alpha-D-ribosyl)-5,6-dimethylbenzimidazole + H2O <=> alpha-Ribazole + Orthophosphate
KEGG reaction R04594

Equation:
N1-(5-Phospho-alpha-D-ribosyl)-5,6-dimethylbenzimidazole + H2O <=> alpha-Ribazole + Orthophosphate

Compounds:
* H2O (C00001, H2O)
* Orthophosphate (C00009, H3PO4)
* N1-(5-Phospho-alpha-D-ribosyl)-5,6-dimethylbenzimidazole (C04778, C14H19N2O7P)
* alpha-Ribazole (C05775, C14H18N2O4)

Substrate-product pairs:
* N1-(5-Phospho-alpha-D-ribosyl)-5,6-dimethylbenzimidazole / alpha-Ribazole (RC00017)

Pathways:
* Porphyrin metabolism (map00860)
* Metabolic pathways (map01100)
* Biosynthesis of cofactors (map01240)

Modules:
* Cobalamin biosynthesis, cobyrinate a,c-diamide => cobalamin (M00122)

Enzymes:
* adenosylcobalamin/alpha-ribazole phosphatase (EC 3.1.3.73)

Orthologs:
* alpha-ribazole phosphatase (cobC, phpB, K02226): E. coli cobC
* ribonuclease H / adenosylcobalamin/alpha-ribazole phosphatase (rhnA-cobC, K22316)

Cross-references:
* RHEA: 24459 30370
